allantoin degradation to ureidoglycolate I (urea producing)

Organism: Saccharomyces cerevisiae S288C
Source: YeastPathways SGD 22.5

Reaction steps:
1. (S)-(+)-allantoin + H2O => H+ + allantoate (EC 3.5.2.5; ALLANTOINASE-RXN)
   enzyme: allantoinase, encoded by DAL1 (YIR027C); evidence: experimental, PMID 1803816
2. H2O + allantoate => (S)-ureidoglycolate + urea (EC 3.5.3.4; ALLANTOICASE-RXN)
   enzyme: allantoicase, encoded by DAL2 (YIR029W); activated by urea-1-carboxylate; evidence: experimental, PMID 385448, 15020593

Genes (2): DAL1, DAL2

Identifier: PWY-5697
Pathway class: Allantoin Degradation
Part of: allantoin degradation to glyoxylate I
